Organism: Bos taurus
Type: enzyme
General function: Involved in receptor activity

Associated metabolites
Serotonin

Protein: 5-hydroxytryptamine 1E receptor (gene 5htr1e, UniProt Q8MI12, BMDBP02212)